ALB: innate immunity interactions
Curated in InnateDB. Organism: Homo sapiens.

- ALB interacts with CEBPB (physical association; ALB dna). chromatin immunoprecipitation assay, hepatocyte, liver, PMID 18555208
- Complex of 103 interactors (physical association). anti bait coimmunoprecipitation, peripheral blood, PMID 22278372
- IL7R interacts with ALB (physical association). anti bait coimmunoprecipitation, CD4-positive helper T cell, PMID 20167604
- ZNF558 interacts with ALB (physical association). anti tag coimmunoprecipitation, epithelial cell, embryonic kidney cell line, PMID 26186194